Razoxane (INN)
KEGG drug D08471
Also called: Cardioxane (TN)

[Properties]
Formula: C11H16N4O4
Exact mass: 268.1172
Mol weight: 268.27

[Efficacy]
Antineoplastic, Antimitotic

[Cross-references]
CAS: 21416-87-5
PubChem: 96025157
LigandBox: D08471
NIKKAJI: J447.679D
